Category: Skin
Organism: Homo sapiens
Source: UniProt tissue, tissue

Members (240):
- AAGAB, AAMP, ABCA12, ABHD5, ACTRT1, ADAMTS2, ADAMTS3, ADAMTSL3, ADAMTSL4, AGMAT, AK2, ALCAM, ALOXE3, APOBEC3H, APOE, ASCL4, ASIP, ATP12A, ATP5F1C, ATP6V1A, ATP6V1E1, AWAT1, AWAT2, BAX, BNC2, C21orf58, C6orf15, CARMIL2, CCL27, CDH1, CDH17, CDSN, CLCA2, CLEC10A, CLEC2A, CMA1, CNR2, COL17A1, COL22A1, COL4A3, COL4A4, COL6A5, CRLF3, CTAGE4, CTSE, CTSV, CYP26A1, CYP2S1, CYP4X1, CYSRT1
- DCUN1D5, DDX47, DEFB103B, DEGS2, DHX8, DNASE1L2, DPP4, DSG3, DSG4, DST, DSTYK, ECM1, EDAR, ELF3, ELN, EPHA2, EQTN, ERV3-1, ERVFC1, ERVFC1-1, ERVFRD-1, ERVS71-1, ERVW-1, ESYT3, FAM167A, FBN3, FCRL6, FERMT1, FLCN, FLG, FLG2, FLOT2, GALNT3, GALP, GASK1A, GLCCI1, GPATCH3, GPHB5, GRB10, GSDMA, HMGCR, HR, HSD3B1, IFT57, IL1RAP, IL1RAPL1, IL1RAPL2, IL20RA, IL20RB, IL22RA2
- IL31RA, INSR, INTS14, KAT2B, KIF22, KLHL24, KLK11, KLK5, KLK6, KLK7, KLK9, KNSTRN, KPLCE, KRT15, KRT25, KRT26, KRT27, KRT28, KRT39, KRT40, KRT77, KRT79, KRTAP5-1, KRTAP5-10, KRTAP5-6, KRTAP5-7, KRTCAP2, KRTCAP3, KRTDAP, LAMA2, LAMA3, LAMP5, LCE1A, LCE1B, LCE1C, LCE1D, LCE1E, LCE1F, LCE2A, LCE2B, LCE2C, LCE2D, LCE3A, LCE3B, LCE3C, LCE3D, LCE3E, LCE4A, LCE5A, LIPH
- LPAR6, LYPD3, MAMLD1, MAP7, MET, MICA, MMP28, MPEG1, MST1R, MTMR4, MUCL3, MYRIP, NBPF12, NCCRP1, NEK8, NENF, NSDHL, ONECUT1, OPTC, OSBPL11, PERP, PGLYRP3, PGLYRP4, PGM5, PHF19, PLA1A, PLA2G4D, PLOD2, POFUT2, PPIAL4A, PRAC2, PRAME, PRKCH, PROCR, PSORS1C1, PSORS1C2, Q9N2K0, RAC1, RAET1E, RERG, RIPK4, RNASE7, RNF114, RNGTT, RTP3, RXFP1, S100A3, S100A7, SCAF1, SCNN1A
- SDR16C5, SDR9C7, SEM1, SERPINB13, SLA2, SLC30A6, SLURP1, SMARCAD1, SMIM11, SPEN, SPINK9, SPRED2, SPTLC3, SRC, SULT1A1, SULT2B1, TAS2R14, TFAP2E, TLN1, TMPRSS11E, TMX3, TNFAIP8L2, TNIP3, TOP2A, TOP2B, TOPORS, TPR, TPSAB1, TRPV1, TSLP, TTMP, UBE2V2, UGT1A1, UGT1A4, UGT1A6, UGT2B17, WFDC12, WNK4, ZNF436, ZNF750